MMP1: innate immunity interactions
Curated in InnateDB. Organism: Homo sapiens.

CMA1 cleaves MMP1 (protein cleavage; CMA1 as enzyme, MMP1 as enzyme). protease assay, PMID 8027075
CXCR1 physically associates with BSG, PSEN1, MMP1 (complex assembly). experimental knowledge based, PMID 24914212